# Globoside Globo-A

SwissLipids class SLM:000758306.
Synonyms: alpha-D-GalNAc-(1->3)-(alpha-L-Fuc-(1->2))-beta-D-Gal-(1->3)-beta-D-GalNAc-(1->3)-alpha-D-Gal-(1->4)-beta-D-Gal-(1->4)-beta-D-Glc-(1<->1)-Cer
Parent class: Globoside
Formula: C50H83N3O37R2
SMILES: O([C@@H]1[C@H](O[C@@H](OC[C@@H]([C@@H](*)O)NC(*)=O)[C@@H]([C@H]1O)O)CO)[C@H]2[C@@H]([C@H]([C@H]([C@H](O2)CO)O[C@@H]3[C@@H]([C@H]([C@H]([C@H](O3)CO)O)O[C@H]4[C@@H]([C@H]([C@H]([C@H](O4)CO)O)O[C@H]5[C@@H]([C@H]([C@H]([C@H](O5)CO)O)O[C@@H]6[C@@H]([C@H]([C@H]([C@H](O6)CO)O)O)NC(=O)C)O[C@@H]7O[C@H]([C@H]([C@H]([C@@H]7O)O)O)C)NC(=O)C)O)O)O
ChEBI: CHEBI:140789
Subclasses: Globoside Globo-A (d18:0); Globoside Globo-A (d18:1(4E)); Globoside Globo-A (t18:0)